Class: G protein-coupled receptor

Members:
- GPR20: GPR20 (G protein-coupled receptor 20)
- GPR22: GPR22 (G protein-coupled receptor 22)
- GPR26: GPR26 (G protein-coupled receptor 26)
- GPR33: GPR33 (G protein-coupled receptor 33)
- GPR45: GPR45 (G protein-coupled receptor 45)
- GPR50: GPR50 (G protein-coupled receptor 50)
- GPR62: GPR62 (G protein-coupled receptor 62)
- GPR78: GPR78 (G protein-coupled receptor 78)
- GPR79: GPR79P (G protein-coupled receptor 79, pseudogene)
- GPR82: GPR82 (G protein-coupled receptor 82)
- GPR135: GPR135 (G protein-coupled receptor 135)
- GPR141: GPR141 (G protein-coupled receptor 141)
- GPR148: GPR148 (G protein-coupled receptor 148)
- GPR149: GPR149 (G protein-coupled receptor 149)
- GPR150: GPR150 (G protein-coupled receptor 150)
- GPR152: GPR152 (G protein-coupled receptor 152)
- GPR153: GPR153 (G protein-coupled receptor 153)
- GPR161: GPR161 (G protein-coupled receptor 161)
- GPR176: GPR176 (G protein-coupled receptor 176)
- MRGPRF: MRGPRF (MAS related GPR family member F)
- MRGPRG: MRGPRG (MAS related GPR family member G)
- MRGPRX3: MRGPRX3 (MAS related GPR family member X3)

Target family: Class A Orphans with no pharmacology